PRIC285: innate immunity interactions
Curated in InnateDB. Organism: Homo sapiens.

- BMI1 interacts with PRIC285 (physical association). coimmunoprecipitation, epithelial cell, prostate gland, PMID 24457600; affinity chromatography technology, PMID 24457600